Automatic matches of the figure's words to Homo sapiens gene names (unchecked): NFKB1, NFKB2, REL, RELA, RELB, NLRP3, PYCARD, IL6

Caption: Overview of the mechanistic basis for Gent-mediated treatment of rheumatoid arthritis. Stimulation of cells with TNF-α leads to both NF-κB activation and ROS production, thereby driving NLRP3, ASC, pro-caspase-1, and pro-IL-1β upregulation. In response to the above signal, the NLRP3 inflammasome then undergoes assembly and cleavage of pro-caspase-1 to yield an active form of this protein, thus forming the NLRP3 inflammasome which then cleaves pro-IL-1β into mature IL-1β that is subsequently secreted from stimulated cells. This IL-1β subsequently promotes RA progression. Gent was able to inhibit ROS-NF-κB activation and to disrupt NLRP3 inflammasome assembly, thereby reducing IL-1β secretion. This in turn resulted in decreased RA-FLS migration and proliferation, thus significantly decreasing the severity of RA immunopathological injury.
Paper: Anti-Rheumatic Properties of Gentiopicroside Are Associated With Suppression of ROS-NF-κB-NLRP3 Axis in Fibroblast-Like Synoviocytes and NF-κB Pathway in Adjuvant-Induced Arthritis. Meiling Wang, et al. Front Pharmacol. 2020;11:515. PMC7232611, F11
Pathway figure: Mechanistic basis for Gent-mediated treatment of rheumatoid arthritis
